MNXR152783: N-acetylneuraminate transport via diffusion (extracellular to periplasm)

Reaction: N-acetylneuraminate (MNXM1106046) [side 1] = N-acetylneuraminate (MNXM1106046) [side 2]
Mass and charge balanced. Transport between compartments.

The same reaction in each source database:
- MetaCyc RXN0-0: N-acetylneuraminate [outside] => N-acetylneuraminate [inside]
- Rhea 28991: N-acetylneuraminate(in) = N-acetylneuraminate(out)
- ModelSEED rxn08051 (N-acetylneuraminate transport via diffusion (extracellular to periplasm); ACNAMtex; N-acetylneuraminate transport via diffusion; RXN0-0.ce): Neu5Ac [inside] = Neu5Ac [outside]
- ModelSEED rxn28539 (RXN0-0.ce; N-acetylneuraminate transport via diffusion): Neu5Ac [outside] = Neu5Ac [inside]
